# N-acetylgalactosamine-6-phosphate deacetylase
KEGG ortholog K02079
Symbol: agaA
EC: 3.5.1.-

## Reactions catalysed
N-Acetyl-D-galactosamine 6-phosphate + H2O <=> D-Galactosamine 6-phosphate + Acetate (R05168)

## Pathways
Galactose metabolism (map00052)
Amino sugar and nucleotide sugar metabolism (map00520)
Metabolic pathways (map01100)

## Cross-references
COG: COG1820
GO: 0047419

## References
Hu Z et al. Genetic analysis of the roles of agaA, agaI, and agaS genes in the N-acetyl-D-galactosamine and D-galactosamine catabolic pathways in Escherichia coli strains O157:H7 and C. BMC Microbiol 13:94 (2013) doi:10.1186/1471-2180-13-94
